Glycine biosynthesis in Microcystis aeruginosa (strain NIES-843 / IAM M-2473)

Class: Amino-acid biosynthesis

Sub-pathway: glycine from L-serine
Step 1 of 1: Serine hydroxymethyltransferase, gene glyA (MAE_38800), UniProt B0JPX8, EC 2.1.2.1
  (6R)-5,10-methylene-5,6,7,8-tetrahydrofolate + glycine + H2O = (6S)-5,6,7,8-tetrahydrofolate + L-serine [RHEA:15481]
  Cofactors: pyridoxal 5'-phosphate
  Location: Cytoplasm
  Evidence for the pathway: by sequence model
